Relations between molecules in a Homo sapiens pathway from INOH.
Pathway Commons derived these pairs by rule from the database's reactions. Any PMIDs belong to those reactions, and may not test the pair. Where INOH names a whole class, such as kinases, every member is listed, tested or not.

- GTP affects MAP3K1 [PMID 7600581, 7600582, 7992057, 8910292, 9305638, 9487126 and 9 more]; RAF1 [PMID 1386920, 1639773, 1708096, 1990291, 1996324, 7758431 and 48 more].
- EGFR changes the state of SHC1 [PMID 1374684, 1381348, 1623525, 2466336, 2833705, 7535773 and 150 more].
- HRAS changes the state of MAP3K1; RAF1 [PMID 1386920, 1639773, 1708096, 1990291, 1996324, 7758431 and 49 more].
- Each of KRAS, NRAS changes the state of MAP3K1; RAF1 [PMID 1386920, 1639773, 1708096, 1990291, 1996324, 7758431 and 45 more].
- SOS1 changes the state of HRAS [PMID 1371879, 1377053, 1379346, 1460037, 1532814, 1549362 and 261 more]; KRAS [PMID 1371879, 1377053, 1460037, 1532814, 1569084, 1604323 and 153 more]; NRAS [PMID 1371879, 1377053, 1460037, 1532814, 1569084, 1604323 and 150 more].
- SOS2 changes the state of HRAS [PMID 7513258, 7629138, 7731718, 8387483, 8479541, 8490966 and 25 more]; KRAS, NRAS [PMID 10446041, 11399424, 12461567, 15082862, 15110798, 15179030 and 10 more].
- EGFR controls phosphorylation of SHC1 [PMID 1623525, 9121430, 9388490, 9566877, 9710204, 9741627 and 12 more]; SHC2 [PMID 15110798]; SHC3 [PMID 11791173, 15110798, 16126371].
- Found in complexes with one another: EGF, EGFR, GRB2, SHC1, SOS1 [PMID 7556090, 8112292, 9489702, 9716598, 11071869, 11377828 and 8 more].
- Found in complexes with one another: EGF, EGFR, GRB2, SHC2, SOS1 [PMID 11377828, 16621671].
- Found in complexes with one another: EGF, EGFR, GRB2, SHC3, SOS1 [PMID 11377828, 16621671].
- Found in complexes with one another: HRAS, SOS1 [PMID 9690470, 12628188, 14681455, 15507210, 15689573, 24550516 and 1 more].
- Found in complexes with one another: KRAS, SOS1 [PMID 15689573].
- Found in complexes with one another: NRAS, SOS1 [PMID 15689573].
- Found in complexes with one another: EGF, EGFR, GRB2, SHC1, SOS2 [PMID 11377828, 15220003, 15689573, 16621671, 16998536, 17097148 and 1 more].
- Found in complexes with one another: SHC2, SOS2 [PMID 11377828, 16621671].
- Found in complexes with one another: SHC3, SOS2 [PMID 11377828, 16621671].
- Found in complexes with one another: HRAS, SOS2 [PMID 15689573].
- Found in complexes with one another: KRAS, SOS2 [PMID 15689573].
- Found in complexes with one another: NRAS, SOS2 [PMID 15689573].

Genes (13): EGF, EGFR, GRB2, HRAS, KRAS, MAP3K1, NRAS, RAF1, SHC1, SHC2, SHC3, SOS1, SOS2
Small molecules (1): GTP

Pathway: EGF signaling pathway ( EGF signaling pathway Diagram )